Oligophosphate (cpd12039) in ModelSEED biochemistry

formula HO10P3, charge -4, mass 162.0

KEGG C02174

Formed in:
- H2O + Polyphosphate <=> Oligophosphate (rxn05757, EC 3.6.1.10)
- H2O + (Phosphate)n <=> 2 Oligophosphate (rxn15000, EC 3.6.1.10)